MNXR173869: (-)-linalool,NADH:oxygen oxidoreductase (8-hydroxylating)

Reaction: NADH (MNXM10) + (R)-linalool (MNXM1106989) + H(+) (MNXM1) + O2 (MNXM735438) = (6E)-8-hydroxylinalool (MNXM1963) + NAD(+) (MNXM8) + H2O (WATER)
Mass and charge balanced.
Compounds:
- NADH (MNXM10; chebi:57945), C21H27N7O14P2, charge -2, SMILES NC(=O)C1=CN([C@@H]2O[C@H](COP(=O)([O-])OP(=O)([O-])OC[C@H]3O[C@@H](N4C=NC5=C4N=CN=C5N)[C@H](O)[C@@H]3O)[C@@H](O)[C@H]2O)C=CC1
- (R)-linalool (MNXM1106989; chebi:28), C10H18O, charge 0, SMILES C=C[C@](C)(O)CCC=C(C)C
- H(+) (MNXM1; mnx:PROTON), H, charge 1, SMILES [H+]
- O2 (MNXM735438; chebi:15379), O2, charge 0, SMILES O=O
- (6E)-8-hydroxylinalool (MNXM1963; chebi:15662), C10H18O2, charge 0, SMILES C=CC(C)(O)CC/C=C(\C)CO
- NAD(+) (MNXM8; chebi:57540), C21H26N7O14P2, charge -1, SMILES NC(=O)C1=CC=C[N+]([C@@H]2O[C@H](COP(=O)([O-])OP(=O)([O-])OC[C@H]3O[C@@H](N4C=NC5=C4N=CN=C5N)[C@H](O)[C@@H]3O)[C@@H](O)[C@H]2O)=C1
- H2O (WATER; mnx:WATER), H2O, charge 0, SMILES [H]O[H]
EC numbers: 1.14.13.151 (Transferred entry: 1.14.14.84)

The same reaction in each source database:
- ModelSEED rxn16761 ((-)-linalool,NADH:oxygen oxidoreductase (8-hydroxylating); R09923): NADH + O2 + H+ + (-)-Linalool = H2O + NAD + (E)-3,7-Dimethylocta-1,6-diene-3,8-diol
